EC 3.4.24.B17: FtsH endopeptidase (BRENDA) (part 2 of 3)
Reaction: proteolytic degradation of proteins

Herman, C.; Prakash, S.; Lu, C.Z.; Matouschek, A.; Gross, C.A. Lack of a robust unfoldase activity confers a unique level of substrate specificity to the universal AAA protease FtsH (2003), Mol. Cell, 11, 659-669.
Organisms: Escherichia coli
Reaction and mechanism: proteolytic degradation of proteins (mechanism, reaction only occurs with protein substrates of low intrinsic thermodynamic stability, sequential degradation from the tail)
Natural substrates and products: protein + H2O -> peptides (housekeeping function, because the enzyme lacks a robust unfoldase activity, it is able to use the substrate protein folding state as a criterion for degradation); protein SecY + H2O -> ? (uncomplexed subunit of the protein translocase)
Substrates and products: barnase tagged with SsrA tail + H2O -> ? (tail specific degradation); dihydrofolate reductase tagged with SsrA tail + H2O -> ? (tail specific degradation); no activity with GFP-tagged proteins; protein + H2O -> peptides (enzyme recognizes nonpolar tails, overview, degrades integral and cytoplasmic proteins); protein P22 Arc repressor tagged with 108 motif tail + H2O -> ? (tail specific degradation); protein P22 Arc repressor tagged with SsrA tail + H2O -> ? (tail specific degradation); protein sigma32 + H2O -> ? (regulatory protein)
Cofactors: ATP (dependent on, enzyme is the only essential ATP-dependent protease in Escherichia coli)
Metals and ions: Zn2+ (metalloprotease)
Localisation: membrane (integral, active site facing the cytoplasm)
Names used: FtsH; M41.001 (Merops-ID)

Kihara, A.; Akiyama, Y.; Ito, K. FtsH is required for proteolytic elimination of uncomplexed forms of SecY, an essential protein translocase subunit (1995), Proc. Natl. Acad. Sci. USA, 92, 4532-4536.
Organisms: Escherichia coli
Natural substrates and products: protein + H2O -> peptides; protein SecY + H2O -> ? (quality control, the enzyme regulates the amount of SecY assembled in the mitochondrial membrane, elimination of uncomplexed SecY is important for optimum protein translocation and for the integrity of the membrane)
Substrates and products: protein SecY + H2O -> ?
Cofactors: ATP (dependent on)
Inhibitors (-): protein SecE (stabilizes overexpressed SecY against proteolytic degradation by the enzyme, acts a an antagonist)
Variants: L189W (mutation ftsH102, partial complementation of temperature sensitivity of the ftsH1 mutant at 42°C but not other cols-sensitive mutants, overview); defects in the ftsH gene stabilize the SecY protein, overexpression increase the degradation of SecY, enzyme deficient mutantion ftsH101 suppresses the temperature-sensitive export defect of a secY24 mutant G240D in the cytoplasmic domain of SecY by stabilizing the mutant protein
Cloning: expression of several mutant enzyme forms
Names used: M41.001 (Merops-ID)

Akiyama, Y. Proton-motive force stimulates the proteolytic activity of FtsH, a membrane-bound ATP-dependent protease in Escherichia coli (2002), Proc. Natl. Acad. Sci. USA, 99, 8066-8071.
Organisms: Escherichia coli
Natural substrates and products: protein + H2O -> peptides
Substrates and products: casein + H2O -> peptides; protein + H2O -> peptides (degradation of membrane and cytoplasmic proteins)
Cofactors: ATP (dependent on)
Metals and ions: Zn2+
Activators (+): stimulation by the proton motive force through the transmembrane region; succinate (stimulates, antagonist of carbonyl cyanide-3-chlorophenylhydrazone)
Inhibitors (-): 2,4-dinitrophenol; carbonyl cyanide-3-chlorophenylhydrazone (antagonist of succinate)
Localisation: membrane (integral)
pH optimum: 8.1 (assay at)
Temperature optimum: 37 °C (assay at)
Names used: FtsH; M41.001 (Merops-ID)

Krzywda, S.; Brzozowski, A.M.; Verma, C.; Karata, K.; Ogura, T.; Wilkinson, A.J. The crystal structure of the AAA domain of the ATP-dependent protease FtsH of Escherichia coli at 1.5 A resolution (2002), Structure, 10, 1073-1083.
Organisms: Escherichia coli
Reaction and mechanism: proteolytic degradation of proteins (essential for activity are residues Asn301, Asp307, Arg312, and Arg315, mechanism, ligand binding site at residues 144-398)
Natural substrates and products: protein + H2O -> peptides (degrades misassembled membrane protein complexes and plays a vital role in membrane quality control, degrades cytoplasmic regulatory proteins)
Substrates and products: lambda protein CII + H2O -> ? (cytoplasmic regulatory protein); protein + H2O -> peptides; protein LpxC + H2O -> ? (cytoplasmic regulatory protein); protein sigma32 + H2O -> ? (cytoplasmic regulatory protein)
Cofactors: ATP (dependent on, the Walker-type ATPase modul is an alpha/beta-nucleotide binding domain connected to a four-helix bundle)
Localisation: membrane (integral)
Subunits: hexamer (modeling from crystal structure); molecular structure model of the AAA domain, intersubunit interactions, overview
Crystal structure: X-ray structure determination and analysis at about 1.5 A, molecular modeling
Names used: FtsH; M41.001 (Merops-ID)

Ito, K.; Akiyama, Y. Cellular functions, mechanism of action, and regulation of FtsH protease (2005), Annu. Rev. Microbiol., 59, 211-231.
Organisms: Escherichia coli
Natural substrates and products: LpxC + H2O -> ? (ATP-dependent. Essentiality of FtsH lies in its function to keep the proper LPS/phospholipid ratio by degrading LpxC); protein + H2O -> peptides (FtsH degrades a set of short-lived proteins, enabling cellular regulation at the level of protein stability. FtsH also degrades some misassembles membrane proteins, contributing to their quality maintenance. One biological role of FtsH might be to affect the development and life cycle of infecting or episomal genetic systems, by degrading their key regulatory molecules. The enzyme has a special ability to dislocate membrane protein substrates out of the membrane for which its own membrane-embedded nature is essential)
Substrates and products: LpxC + H2O -> ? (ATP-dependent); sigma32 + H2O -> ? (ATP- and Zn2+-dependent degradation); SoxS + H2O -> ?
Cofactors: ATP (degradation of sigma32 and LpxC is dependent on)
Metals and ions: Zn2+ (degradation of sigma32 is dependent on Zn2+)
Localisation: cytoplasmic membrane (FtsH has N-terminally located transmembrane segments and a main cytosolic region consisting of AAA-ATPase and Zn2+-metalloprotease domains)
Post-translational modification: proteolytic modification (FtsH undergoes self-cleavage between M640 and S641, removing seven C-terminal residues. Functional significance of this self-cleavage reaction is obscure, as both the full-length and the processed forms of FtsH are active as protease)
Subunits: hexamer
Names used: FtsH

Adam, Z.; Rudella, A.; van Wijk, K.J. Recent advances in the study of Clp, FtsH and other proteases located in chloroplasts (2006), Curr. Opin. Plant Biol., 9, 234-240.
Organisms: Escherichia coli
Metals and ions: Zn2+ (enzyme contains Zn2+)
Localisation: membrane (integral to)
Subunits: hexamer
Names used: FtsH protease

Srinivasan, R.; Anilkumar, G.; Rajeswari, H.; Ajitkumar, P. Functional characterization of AAA family FtsH protease of Mycobacterium tuberculosis (2006), FEMS Microbiol. Lett., 259, 97-105.
Organisms: Mycobacterium tuberculosis
Substrates and products: bacteriophage lambdaCII repressor protein + H2O -> ?; heat shock transcription factor sigma32 protein + H2O -> ?; protein translocation subunit SecY + H2O -> ?
Cofactors: ATP (dependent on)
Metals and ions: Zn2+ (dependent on)
Cloning: the MtStsH protein can efficiently complement lethality of DELTAftsH3::kan mutations in Escherichia coli
Names used: MtFtsH

Okuno, T.; Yamanaka, K.; Ogura, T. An AAA protease FtsH can initiate proteolysis from internal sites of a model substrate, apo-flavodoxin (2006), Genes Cells, 11, 261-268.
Organisms: Escherichia coli
Natural substrates and products: Protein + H2O -> ? (FtsH degrades misassembled membrane proteins and a subset of cytoplasmic regulatory proteins)
Substrates and products: apo-flavodoxin + H2O -> ? (degradation of apo-flavodoxin from Escherichia coli, no degradation of holo-flavodoxin containing non-covalently bound flavin mononucleotide. A mutant flavodoxin carrying a substitution of Tyr94 to Asp (FldYD) with a lower affinity for FMN is efficiently degraded. FtsH is able to initiate degradation of the FldYD moiety even when it is sandwiched by glutathione S-transferase, green fluorescent protein, or both green fluorescent protein and glutathione S-transferase)
Cofactors: ATP (dependent on)
Localisation: membrane
Names used: FtsH

Saikawa, N.; Akiyama, Y.; Ito, K. FtsH exists as an exceptionally large complex containing HflKC in the plasma membrane of Escherichia coli (2004), J. Struct. Biol., 146, 123-129.
Organisms: Escherichia coli
Localisation: plasma membrane
Subunits: FtsH exists exclusively as a characteristic large complex, termed FtsH holo-enzyme of greater than 30S, with HflK and HflC
Names used: FtsH

Okuno, T.; Yamada-Inagawa, T.; Karata, K.; Yamanaka, K.; Ogura, T. Spectrometric analysis of degradation of a physiological substrate sigma32 by Escherichia coli AAA protease FtsH (2004), J. Struct. Biol., 146, 148-154.
Organisms: Escherichia coli
Natural substrates and products: Protein + H2O -> ? (the enzyme can unfold proteins with lower Tms such as glutathione S-transferase (Tm: 52°C)); sigma32 + H2O -> ? (hydrolyzes about 140 ATP molecules during the degradation of a single molecule of cy2-sigma32. Degradation of sigma32 proceeds from the N-terminus to the C-terminus)
Substrates and products: sigma32 + H2O -> ?
kcat: 0.0083 s-1 for sigma32

Okuno, T.; Yamanaka, K.; Ogura, T. Characterization of mutants of the Escherichia coli AAA protease, FtsH, carrying a mutation in the central pore region (2006), J. Struct. Biol., 156, 109-114.
Organisms: Escherichia coli
Protein: ftsH (P0AAI3)
Substrates and products: BODIPY-casein + H2O -> ?; LpxC + H2O -> ?; sigma32 + H2O -> ?
Cofactors: ATP (certain acidic residues in both the pore-1 and pore-2 loops are important for ATPase activity)
Variants: C229F (ATPase activity is 114% of wild-type activity, protease activity with BODIPY-casein is 47% of wild-type activity, protease activity with Cy3-sigma32 is 22% of wild-type activity); D223K (ATPase activity is 20% of wild-type activity, protease activity with BODIPY-casein is 10% of wild-type activity, protease activity with Cy3-sigma32 is 5% of wild-type activity); D272N (ATPase activity is 97% of wild-type activity, protease activity with BODIPY-casein is 81% of wild-type activity); E226A (ATPase activity is 10% of wild-type activity, protease activity with BODIPY-casein is 11% of wild-type activity); E226K (ATPase activity is less than 5% of wild-type activity, protease activity with BODIPY-casein is 6% of wild-type activity); E226Q (ATPase activity is 20% of wild-type activity, protease activity with BODIPY-casein is 18% of wild-type activity, protease activity with Cy3-sigma32 is 17% of wild-type activity); E273A (ATPase activity is 20% of wild-type activity, protease activity with BODIPY-casein is 8% of wild-type activity, protease activity with Cy3-sigma32 is less than 5% of wild-type activity); E273D (ATPase activity is 143% of wild-type activity, protease activity with BODIPY-casein is 82% of wild-type activity); E273K (ATPase activity is less 5% of wild-type activity, protease activity with BODIPY-casein is 7% of wild-type activity); E273Q (ATPase activity is 68% of wild-type activity, protease activity with BODIPY-casein is 50% of wild-type activity, protease activity with Cy3-sigma32 is 11% of wild-type activity); H271D (ATPase activity is 78% of wild-type activity, protease activity with BODIPY-casein is 39% of wild-type activity, protease activity with Cy3-sigma32 is 20% of wild-type activity); M227K (ATPase activity is 55% of wild-type activity, protease activity with BODIPY-casein is 69% of wild-type activity, protease activity with Cy3-sigma32 is 8% of wild-type activity)
Names used: FtsH

Suno, R.; Niwa, H.; Tsuchiya, D.; Zhang, X.; Yoshida, M.; Morikawa, K. Structure of the whole cytosolic region of ATP-dependent protease FtsH (2006), Mol. Cell, 22, 575-585.
Organisms: Aquifex aeolicus
Protein: ftsH (O67077)
Crystal structure: crystallization of a fragment, covering the entire protease domain (residues 405-634), crystals are grown in a buffer solution containing 0.1 M MES (pH 6.0) and 5% PEG8K, at 20°C, using vapor-diffusion technique. 2.79 resolution; crystallization of the soluble cytosolic region of FtsH (residues 126-624), crystals are grown in a buffer solution containing 0.1 M Tris-HCl (pH 7.2) and 1% PEG8K, 0.2 mM Zn acetate, 5 mM MgCl2 and 2.5 mM ADP at 20°C, using vapor-diffusion technique. 2.79 A resolution

Bieniossek, C.; Schalch, T.; Bumann, M.; Meister, M.; Meier, R.; Baumann, U. The molecular architecture of the metalloprotease FtsH (2006), Proc. Natl. Acad. Sci. USA, 103, 3066-3071.
Organisms: Thermotoga maritima
Protein: ftsH (Q9WZ49)
Substrates and products: casein + H2O -> ? (caseinolytic activity is not stimulated by ATP)
Subunits: hexamer
Crystal structure: microbatch methodFtsH is expressed in Escherichia coli as a construct (residues 146-610) lacking the two transmembrane helices and purified
Cloning: FtsH is expressed in Escherichia coli as a construct (residues 146-610) lacking the two transmembrane helices
Names used: FtsH

Srinivasan, R.; Rajeswari, H.; Bhatt, B.N.; Indi, S.; Ajitkumar, P. GTP/GDP binding stabilizes bacterial cell division protein FtsZ against degradation by FtsH protease in vitro (2007), Biochem. Biophys. Res. Commun., 357, 38-43.
Organisms: Escherichia coli
Substrates and products: FtsZ protein + H2O -> ?
Metals and ions: Zn2+ (zinc metalloprotease)
Inhibitors (-): neither GTP nor GDP inhibit proteolytic activity of FtsH per se, but GTP/GDP binding stabilizes bacterial cell division protein FtsZ against degradation by FtsH; ortho-phenanthroline
Localisation: membrane
Names used: FtsH

Licht, S.; Lee, I. Resolving individual steps in the operation of ATP-dependent proteolytic molecular machines: from conformational changes to substrate translocation and processivity (2008), Biochemistry, 47, 3595-3605.
Organisms: Escherichia coli
Substrates and products: F0a subunit of the ATP synthetase + H2O -> ?; N-succinyl-LLVY-7-amido-4-methylcoumarin + H2O -> ?; protein sigma32 + H2O -> ?
Cofactors: ATP
Metals and ions: Zn2+ (the proteolytic activity of FtsH is stimulated by Zn2+)
Localisation: membrane
Subunits: homohexamer
Names used: FtsH

Luedke, A.; Kraemer, R.; Burkovski, A.; Schluesener, D.; Poetsch, A. A proteomic study of Corynebacterium glutamicum AAA+ protease FtsH (2007), BMC Microbiol., 7, 6.
Organisms: Corynebacterium glutamicum
Protein: strain ATCC 13032
Substrates and products: biotin carboxylase/biotin carboxyl carrier protein + H2O -> ?; conserved hypothetical protein NCgl1985 + H2O -> ?; glutamate binding protein + H2O -> ?; glyceraldehyde-3-phosphate dehydrogenase + H2O -> ?; homocysteine methyltransferase + H2O -> ?; isocitrate lyase + H2O -> ?; malate synthase + H2O -> ?; protein lambdaCII + H2O -> ?; protein sigma32 + H2O -> ?; succinate dehydrogenase A + H2O -> ?; succinate dehydrogenase B + H2O -> ?; succinate dehydrogenase CD + H2O -> ?
Localisation: membrane
Names used: FtsH

Srinivasan, R.; Ajitkumar, P. Bacterial cell division protein FtsZ is stable against degradation by AAA family protease FtsH in Escherichia coli cells (2007), J. Basic Microbiol., 47, 251-259.
Organisms: Escherichia coli
Substrates and products: no degradation of protein FtsZ in vivo; protein sigma 32 + H2O -> ?
Localisation: membrane
Names used: FtsH

Fuehrer, F.; Mueller, A.; Baumann, H.; Langklotz, S.; Kutscher, B.; Narberhaus, F. Sequence and length recognition of the C-terminal turnover element of LpxC, a soluble substrate of the membrane-bound FtsH protease (2007), J. Mol. Biol., 372, 485-496.
Organisms: Escherichia coli, Escherichia coli W3110 / ATCC 27325
Substrates and products: protein SecY + H2O -> ? [Escherichia coli, Escherichia coli W3110 / ATCC 27325]; protein YccA + H2O -> ? [Escherichia coli, Escherichia coli W3110 / ATCC 27325]; UDP-3-O-(R-3-hydroxymyristoyl)-N-acetylglucosamine deacetylase + H2O -> ? [Escherichia coli, Escherichia coli W3110 / ATCC 27325]; uncomplexed form of the subunit alpha of the proton ATPase F0 + H2O -> ? [Escherichia coli, Escherichia coli W3110 / ATCC 27325]
Metals and ions: Zn2+ (dependent) [Escherichia coli]
Localisation: membrane [Escherichia coli]
Subunits: homohexamer (the FtsH holoenzyme is a ring-shaped homohexamer forming a complex of up to 1 MDa together with the membrane proteins QmcA and HflKC) [Escherichia coli]
Names used: FtsH [Escherichia coli]

Okuno, T.; Yamanaka, K.; Ogura, T. Flavodoxin, a new fluorescent substrate for monitoring proteolytic activity of FtsH lacking a robust unfolding activity (2006), J. Struct. Biol., 156, 115-119.
Organisms: Escherichia coli, Escherichia coli AR5771
Substrates and products: flavodoxin + H2O -> ? (degrades flavin mononucleotide-free flavodoxin but not holo-flavodoxin) [Escherichia coli, Escherichia coli AR5771]
Localisation: membrane [Escherichia coli]
Purification: HiTrapQ column chromatography and Superdex 200 gel filtration [Escherichia coli]
Names used: FtsH [Escherichia coli]

Kim, S.H.; Kang, G.B.; Song, H.E.; Park, S.J.; Bea, M.H.; Eom, S.H. Structural studies on Helicobacter pylori ATP-dependent protease, FtsH (2008), J. Synchrotron Radiat., 15, 208-210.
Organisms: Helicobacter pylori
Substrates and products: protein lambdaCII + H2O -> ?; protein LpxC + H2O -> ?; protein SecY + H2O -> ?; protein sigma 32 + H2O -> ?; protein YccA + H2O -> ?; subunit alpha of ATPase F0F1 + H2O -> ?
Cofactors: ATP
Localisation: membrane
Names used: FtsH

Srinivasan, R.; Rajeswari, H.; Ajitkumar, P. Analysis of degradation of bacterial cell division protein FtsZ by the ATP-dependent zinc-metalloprotease FtsH in vitro (2008), Microbiol. Res., 163, 21-30.
Organisms: Escherichia coli, Escherichia coli TYE024
Substrates and products: protein FtsZ + H2O -> ? [Escherichia coli, Escherichia coli TYE024]; protein sigma32 + H2O -> ? [Escherichia coli, Escherichia coli TYE024]
Cofactors: ATP [Escherichia coli]
Metals and ions: Zn2+ (dependent) [Escherichia coli]
Inhibitors (-): ortho-phenanthroline [Escherichia coli]
Localisation: membrane [Escherichia coli]
Names used: FtsH [Escherichia coli]

Obrist, M.; Milek, S.; Klauck, E.; Hengge, R.; Narberhaus, F. Region 2.1 of the Escherichia coli heat-shock sigma factor RpoH (sigma32) is necessary but not sufficient for degradation by the FtsH protease (2007), Microbiology, 153, 2560-2571.
Organisms: Escherichia coli
Substrates and products: protein sigma 32 + H2O -> ?
Cofactors: ATP
Metals and ions: Zn2+
Localisation: membrane
Names used: FtsH

Fuehrer, F.; Langklotz, S.; Narberhaus, F. The C-terminal end of LpxC is required for degradation by the FtsH protease (2006), Mol. Microbiol., 59, 1025-1036.
Organisms: Escherichia coli, Escherichia coli W3110 / ATCC 27325
Substrates and products: protein LpxC + H2O -> ? (protein LpxC is UDP-3-O-((R)-3-hydroxymyristoyl)-N-acetylglucosamine deacetylase) [Escherichia coli, Escherichia coli W3110 / ATCC 27325]; protein sigma32 + H2O -> ? (protein sigma32 is also called RhoP) [Escherichia coli, Escherichia coli W3110 / ATCC 27325]
Localisation: membrane [Escherichia coli]
Names used: FtsH [Escherichia coli]

van Bloois, E.; Dekker, H.L.; Froederberg, L.; Houben, E.N.; Urbanus, M.L.; de Koster, C.G.; de Gier, J.W.; Luirink, J. Detection of cross-links between FtsH, YidC, HflK/C suggests a linked role for these proteins in quality control upon insertion of bacterial inner membrane proteins (2008), FEBS Lett., 582, 1419-1424.
Organisms: Escherichia coli
Protein: ftsH (P0AAI3) (K12)
Natural substrates and products: FtsH functions as a membrane chaperone and protease. FtsH and YidC have a linked role in the quality control of inner membrane proteins
Names used: FtsH

Obrist, M.; Langklotz, S.; Milek, S.; Fuehrer, F.; Narberhaus, F. Region C of the Escherichia coli heat shock sigma factor RpoH (sigma 32) contains a turnover element for proteolysis by the FtsH protease (2009), FEMS Microbiol. Lett., 290, 199-208.
Organisms: Escherichia coli
Protein: ftsH (P0AAI3)
Substrates and products: heat shock sigma factor RpoH (sigma32) + H2O -> ? (in addition to the turnover element in region 2.1, a second region important for proteolysis of RpoH by FtsH lies in region C of the sigma factor)
Names used: FtsH protease

Katz, C.; Ron, E.Z. Dual role of FtsH in regulating lipopolysaccharide biosynthesis in Escherichia coli (2008), J. Bacteriol., 190, 7117-7122.
Organisms: Escherichia coli
Protein: ftsH (P0AAI3)
Natural substrates and products: 3-deoxy-D-manno-octulosonate transferase + H2O -> ? (3-deoxy-D-manno-octulosonate transferase carries out the attachment of two KDO residues to the lipid A precursor (lipid IVA) to form the minimal essential structure of the lipopolysaccharide (KDO2-lipid A). Thus, FtsH regulates the concentration of the lipid moiety of LPS (lipid A) as well as the sugar moiety (KDO-based core oligosaccharides), ensuring a balanced synthesis of lipopolysaccharide)
Activators (+): ATP (ATP-dependent metalloendoprotease belonging to the AAA family (ATPases associated with diverse cellular activities))
Localisation: membrane (bound to)
Names used: FtsH; HflB

Ayuso-Tejedor, S.; Nishikori, S.; Okuno, T.; Ogura, T.; Sancho, J. FtsH cleavage of non-native conformations of proteins (2010), J. Struct. Biol., 171, 117-124.
Organisms: Anabaena sp.
Substrates and products: flavodoxin + H2O -> ? (FtsH degrades the apo form of Anabaena flavodoxin, but it is unable to hydrolyze the holo form)
Cofactors: ATP
Subunits: x * 71000, SDS-PAGE
Molecular weight: 71000 Da (x * 71000, SDS-PAGE)
Cloning: expressed in Escherichia coli strain AR5771
Names used: FtsH

Langklotz, S.; Baumann, U.; Narberhaus, F. Structure and function of the bacterial AAA protease FtsH (2012), Biochim. Biophys. Acta, 1823, 40-48.
Organisms: Aquifex aeolicus, Helicobacter pylori, Thermus thermophilus, Thermotoga maritima
Protein: ftsH (Q9WZ49) [Thermotoga maritima]
Substrates and products: protein D1 + H2O -> ? [Thermus thermophilus, Helicobacter pylori, Aquifex aeolicus, Thermotoga maritima]; protein D2 + H2O -> ? [Thermus thermophilus, Helicobacter pylori, Aquifex aeolicus, Thermotoga maritima]; protein F0a + H2O -> ? [Thermus thermophilus, Helicobacter pylori, Aquifex aeolicus, Thermotoga maritima]; protein GgpS + H2O -> ? [Thermus thermophilus, Helicobacter pylori, Aquifex aeolicus, Thermotoga maritima]; protein GlnK + H2O -> ? [Thermus thermophilus, Helicobacter pylori, Aquifex aeolicus, Thermotoga maritima]; protein KdtA + H2O -> ? [Thermus thermophilus, Helicobacter pylori, Aquifex aeolicus, Thermotoga maritima]; protein LpxC + H2O -> ? [Thermus thermophilus, Helicobacter pylori, Aquifex aeolicus, Thermotoga maritima]; protein MgtC + H2O -> ? [Thermus thermophilus, Helicobacter pylori, Aquifex aeolicus, Thermotoga maritima]; protein RpoH + H2O -> ? [Thermus thermophilus, Helicobacter pylori, Aquifex aeolicus, Thermotoga maritima]; protein SecY + H2O -> ? [Thermus thermophilus, Helicobacter pylori, Aquifex aeolicus, Thermotoga maritima]; protein YccA + H2O -> ? [Thermus thermophilus, Helicobacter pylori, Aquifex aeolicus, Thermotoga maritima]; superoxide response protein + H2O -> ? [Thermus thermophilus, Helicobacter pylori, Aquifex aeolicus, Thermotoga maritima]
Cofactors: ATP [Thermus thermophilus, Helicobacter pylori, Aquifex aeolicus, Thermotoga maritima]
Function: physiological function (FtsH plays a role in phage lambda infection, serves a dual function in regulation of lipopolysaccharide biosynthesis and is involved in survival upon stress conditions like heat shock or osmotic stres) [Helicobacter pylori, Aquifex aeolicus, Thermotoga maritima]; physiological function (FtsH plays a role in phage lambda infection, serves a dual function in regulation of lipopolysaccharide biosynthesis and is involved in survival upon stress conditions like heat shock or osmotic stress) [Thermus thermophilus]
Localisation: membrane (inner membrane) [Thermus thermophilus, Helicobacter pylori, Aquifex aeolicus, Thermotoga maritima]
Subunits: homohexamer [Thermus thermophilus, Helicobacter pylori, Aquifex aeolicus, Thermotoga maritima]
Names used: FtsH [Thermus thermophilus, Helicobacter pylori, Aquifex aeolicus, Thermotoga maritima]; HflB [Thermus thermophilus, Helicobacter pylori, Aquifex aeolicus, Thermotoga maritima]

Langklotz, S.; Schaekermann, M.; Narberhaus, F. Control of lipopolysaccharide biosynthesis by FtsH-mediated proteolysis of LpxC is conserved in enterobacteria but not in all gram-negative bacteria (2011), J. Bacteriol., 193, 1090-1097.
Organisms: Escherichia coli, Escherichia coli W3110 / ATCC 27325
Substrates and products: protein LpxC from A aeolicus is not degraded by FtsH from Escherichia coli [Escherichia coli, Escherichia coli W3110 / ATCC 27325]; protein LpxC + H2O -> ? (turnover of LpxC requires a length- and sequence-specific C-terminal degradation signal. LpxC proteins from Salmonella enterica, Yersinia pseudotuberculosis, and Vibrio cholerae are degraded with half-lives comparable to the half-life of Escherichia coli LpxC (8 to 12 min). LpxC from Pseudomonas aeruginosa is degraded slowly with a half-life of 78 min. LpxC proteins from Agrobacterium tumefaciens and Rhodobacter capsulatus are degraded with half-lives of about 68 min and 20 min, respectively) [Escherichia coli, Escherichia coli W3110 / ATCC 27325]
Cofactors: ATP [Escherichia coli]
Function: physiological function (FtsH controls lipopolysaccharide biosynthesis by proteolysis of LpxC) [Escherichia coli]
Localisation: membrane [Escherichia coli]
Names used: FtsH [Escherichia coli]

Singh, S.; Darwin, A.J. FtsH-dependent degradation of phage shock protein C in Yersinia enterocolitica and Escherichia coli (2011), J. Bacteriol., 193, 6436-6442.
Organisms: Escherichia coli, Yersinia enterocolitica, Yersinia enterocolitica AJD3
Substrates and products: phage shock protein C + H2O -> ? (phage shock protein C is the only core component of the phage shock protein system affected by FtsH. Phage shock protein B prevents FtsH-dependent degradation of phage shock protein C) [Yersinia enterocolitica, Escherichia coli, Yersinia enterocolitica AJD3]
Cofactors: ATP [Escherichia coli, Yersinia enterocolitica]
Function: physiological function (uncomplexed phage shock protein C is deleterious to the bacterial cell and FtsH acts as an important quality control mechanism to remove it) [Escherichia coli, Yersinia enterocolitica]
Localisation: membrane (cytoplasmic membrane) [Escherichia coli, Yersinia enterocolitica]
Names used: FtsH [Escherichia coli, Yersinia enterocolitica]

Chauleau, M.; Mora, L.; Serba, J.; de Zamaroczy, M. FtsH-dependent processing of RNase colicins D and E3 means that only the cytotoxic domains are imported into the cytoplasm (2011), J. Biol. Chem., 286, 29397-29407.
Organisms: Escherichia coli, Escherichia coli C600
Natural substrates and products: colicin D + H2O -> ? [Escherichia coli, Escherichia coli C600]; colicin E3 + H2O -> ? [Escherichia coli, Escherichia coli C600]
Cofactors: ATP (dependent on) [Escherichia coli]
Function: physiological function (FtsH is necessary for the processing of colicinsD and E3 during their import into the cytoplasm) [Escherichia coli]
Names used: FtsH [Escherichia coli]

Thi Nguyen, H.B.; Schumann, W. The sporulation control gene spo0M of Bacillus subtilis is a target of the FtsH metalloprotease (2012), Res. Microbiol., 163, 114-118.
Organisms: Bacillus subtilis, Bacillus subtilis 168
Substrates and products: beta-casein + H2O -> ? [Bacillus subtilis, Bacillus subtilis 168]; protein Spo0M + H2O -> ? [Bacillus subtilis, Bacillus subtilis 168]
Cofactors: ATP (dependent on) [Bacillus subtilis]
Cloning: expressed in Escherichia coli strain A8926 [Bacillus subtilis]
Names used: FtsH [Bacillus subtilis]

Schaekermann, M.; Langklotz, S.; Narberhaus, F. FtsH-mediated coordination of lipopolysaccharide biosynthesis in Escherichia coli correlates with the growth rate and the alarmone (p)ppGpp (2013), J. Bacteriol., 195, 1912-1919.
Organisms: Escherichia coli, Escherichia coli W3110 / ATCC 27325
Natural substrates and products: LpxC protein + H2O -> ? (efficient substrate) [Escherichia coli, Escherichia coli W3110 / ATCC 27325]
Localisation: membrane [Escherichia coli]
Names used: FtsH [Escherichia coli]

Kim, H.; Lee, H.; Shin, D. The FeoC protein leads to high cellular levels of the Fe(II) transporter FeoB by preventing FtsH protease regulation of FeoB in Salmonella enterica (2013), J. Bacteriol., 195, 3364-3370.
Organisms: Salmonella enterica
Protein: serovar typhimurium
Natural substrates and products: FeoB protein + H2O -> ?
Localisation: membrane
Names used: FtsH protease

Li, W.; Rao, D.K.; Kaur, P. Dual role of the metalloprotease FtsH in biogenesis of the DrrAB drug transporter (2013), J. Biol. Chem., 288, 11854-11864.
Organisms: Escherichia coli, Escherichia coli AR796
Natural substrates and products: doxorubicin resistance protein B + H2O -> ? [Escherichia coli, Escherichia coli AR796]
Substrates and products: alpha-casein + H2O -> ? [Escherichia coli, Escherichia coli AR796]; ATP + H2O -> ? [Escherichia coli, Escherichia coli AR796]
Metals and ions: Zn2+ (a zinc-dependent metalloprotease) [Escherichia coli]
Function: malfunction (expression of doxorubicin resistance protein B alone or doxorubicin resistance protein AB together in FtsH-deficient cells results in growth inhibition) [Escherichia coli]; metabolism (the enzyme facilitates refolding of previously misassembled membrane protein doxorubicin resistance protein AB) [Escherichia coli]
Variants: H417A/E418Q/H421A (the mutant shows 106% ATPase activity compared to the wild type enzyme) [Escherichia coli]; K198N (the mutant shows 12% ATPase activity compared to the wild type enzyme) [Escherichia coli]
Cloning: expressed in Escherichia coli Hms174(DE3) cells [Escherichia coli]
Purification: Ni-NTA agarose column chromatography, and gel filtration [Escherichia coli]
Names used: FtsH [Escherichia coli]

Bittner, L.M.; Westphal, K.; Narberhaus, F. Conditional proteolysis of the membrane protein YfgM by FtsH depends on a novel N-terminal degron (2015), J. Biol. Chem., 290, 19367-19378.
Organisms: Escherichia coli, Escherichia coli W3110 / ATCC 27325
Natural substrates and products: F0a protein + H2O -> ? [Escherichia coli, Escherichia coli W3110 / ATCC 27325]; PspC protein + H2O -> ? [Escherichia coli, Escherichia coli W3110 / ATCC 27325]; SecY protein + H2O -> ? [Escherichia coli, Escherichia coli W3110 / ATCC 27325]; YccA protein + H2O -> ? [Escherichia coli, Escherichia coli W3110 / ATCC 27325]; YfgM protein + H2O -> ? [Escherichia coli]
Substrates and products: casein + H2O -> ? [Escherichia coli, Escherichia coli W3110 / ATCC 27325]
Localisation: membrane [Escherichia coli]
Names used: FtsH protease [Escherichia coli]

Yepes, A.; Schneider, J.; Mielich, B.; Koch, G.; Garcia-Betancur, J.C.; Ramamurthi, K.S.; Vlamakis, H.; Lopez, D. The biofilm formation defect of a Bacillus subtilis flotillin-defective mutant involves the protease FtsH (2012), Mol. Microbiol., 86, 457-471.
Organisms: Bacillus subtilis, Bacillus subtilis NCIB3610
Inhibitors (-): protein SpoVM [Bacillus subtilis]
Function: physiological function (the enzyme is essential for the differentiation of matrix producers and biofilm formation) [Bacillus subtilis]
Expression: down-regulated (the absence of proteins FloT and YqfA reduces the level of the septal-localized protease FtsH) [Bacillus subtilis]
Localisation: cell septum (the enzyme preferentially localizes to the septum of dividing cells) [Bacillus subtilis]
Names used: FtsH [Bacillus subtilis]

Hari, S.B.; Sauer, R.T. The AAA+ FtsH protease degrades an ssrA-tagged model protein in the inner membrane of Escherichia coli (2016), Biochemistry, 55, 5649-5652 .
Organisms: Escherichia coli
Protein: C3SSK2
Substrates and products: ssrA-tagged Arc + H2O -> ? (Arc, i.e. a soluble model substrate); ssrA-tagged ProW1-182 + H2O -> ? (substrate is a truncated variant of multiple-pass inner-membrane protein ProW)